# Bamocaftor (USAN)
KEGG drug D11535

## Properties
* Formula: C28H32F3N5O4S
* Exact mass: 591.2127
* Mol weight: 591.65

## Efficacy
* CFTR modulator

## Targets
* CFTR (ABCC7)

## Pathways of the targets
* ABC transporters (hsa02010)

## Classification
* Target-based classification of drugs > Transporters > ABC transporters > ABCC subfamily > CFTR (ABCC7)

## Comment
* Treatment of cystic fibrosis
* Chemical structure group: DG03043

## Cross-references
* CAS: 2204245-48-5
* PubChem: 384585511
